Causal activity model. Organism: Danio rerio.

1. activity of panx1a [mutant phenotype: PMID 32533080]
   is causally upstream of or within visual perception [mutant phenotype: PMID 32533080]
2. activity of panx1a [mutant phenotype: PMID 32533080]
   is causally upstream of or within G protein-coupled dopamine receptor signaling pathway [mutant phenotype: PMID 32533080]
Other statements:
- panx1a (located in plasma membrane) [direct assay: PMID 32533080]

Gene products: panx1a

Model: enabled by panx1a Drer